Diverse modes of sexual reproduction in the pathogenic Cryptococcus species complex
Fungal Sexual Reproduction and Mating-Type Loci. Sheng Sun, et al. Curr Biol. 2025 Jun 09;35(11). PMC12327351, F3

(A) The α-a sexual (center panel, shaded in light green), unisexual (left panel, shaded in light blue), and pseudosexual (right panel, shaded in light teal) reproduction modes in the human fungal pathogens Cryptococcus species are depicted. The α-a sexual reproduction starts with conjugation and then cell-cell fusion (i.e. plasmogamy) between MATα and MATa cells that form MATα/a zygotes. The zygotes then initiate sexual development and grow as dikaryotic hyphae with fused clamp cells (right branch). Eventually, the tips of the hyphae enlarge and form basidia, in which the two parental nuclei fuse (i.e. karyogamy) and undergo meiosis, producing four meiotic products that go through rounds of mitosis to produce four chains of basidiospores deposited onto the surface of the basidium. Alternatively, the two parental nuclei can fuse soon after plasmogamy, in which case the zygotes grow as diploid uninucleate hyphae with unfused clamp cells, and then undergo basidium formation, meiosis, and sporulation. Pseudosexual reproduction is similar to the dikaryotic α-a sexual reproduction, except that one of the two parental nuclei is lost during hyphal growth (e.g. due to aberrant nuclear migration at the hyphal branching sites). The remaining nucleus then undergo diploidization (e.g. through endoreplication), meiosis, and sporulation. In this case, the basidiospores from the same basidium all have identical nuclear genomes that are clonal to that of the parental nucleus in the basidium. Unisexual reproduction also mirrors α-a sexual development, except that in this case two cells of the same mating type fuse and undergo karyogamy (or a cell undergoes diploidization through endoreplication), and the resulting diploid zygote grows as diploid uninucleate hyphae with unfused clamp cells. It should be noted that unisexual reproduction also occurs in MATa cells, and in pseudosexual reproduction, the nucleus that is eliminated from the dikaryotic hyphae can be that from either the MATα or MATa parent. (B) A simplified example of signal transduction pathway that is involved in regulating sexual reproduction in Cryptococcus species
